septin 7
KEGG ortholog K16944
Symbol: SEPT7, CDC3

[Pathways]
  Shigellosis (map05131)

[Functional classification]
  KEGG Orthology (KO) > Brite Hierarchies > Protein families: genetic information processing > Membrane trafficking
  KEGG Orthology (KO) > Brite Hierarchies > Protein families: signaling and cellular processes > Cilium and associated proteins
  KEGG Orthology (KO) > Brite Hierarchies > Protein families: signaling and cellular processes > Cytoskeleton proteins
  KEGG Orthology (KO) > Brite Hierarchies > Protein families: signaling and cellular processes > Exosome
  Membrane trafficking > Exocytosis > Calcium ion-dependent exocytosis > Septins
  Cilium and associated proteins > Motile cilia and associated proteins > Sperm associated proteins
  Cytoskeleton proteins > Eukaryotic cytoskeleton proteins > Septins > Septins > Group 2
  Exosome > Exosomal proteins > Exosomal proteins of haemopoietic cells  (B-cell, T-cell, DC-cell, reticulocyte, and mast cell)

[Genes in model organisms]
  Homo sapiens (human): SEPTIN7
  Mus musculus (house mouse): Septin7
  Drosophila melanogaster (fruit fly): pnut
  Caenorhabditis elegans (nematode): unc-59
  Saccharomyces cerevisiae (budding yeast): CDC3
  Rattus norvegicus (rat): Septin7-ps1, 102550225, 134483113, 134483166, Septin7, Septin7-ps5
  Danio rerio (zebrafish): septin7b, septin7a, septin15
  Schizosaccharomyces pombe (fission yeast): spn1

[References]
  Kremer BE et al. Septins regulate actin organization and cell-cycle arrest through nuclear accumulation of NCK mediated by SOCS7. Cell 130:837-50 (2007) doi:10.1016/j.cell.2007.06.053
